NO3 transport in Streptomyces coelicolor A3(2)
Subsystem of Sco-GEM, a genome-scale metabolic model of Streptomyces coelicolor A3(2). It holds 1 reaction.
The model file names no subsystems; reactions are grouped by the subsystem or pathway that their identifiers have in BiGG, VMH, KEGG or MetaCyc, so a group may be only a fragment of its pathway.

1. nitrate transport via diffusion
   Nitrate [extracellular] <-> Nitrate [cytoplasm]
   MetaNetX MNXR101992